MNXR174036: PDAT

Reaction: DIACYLGLYCEROL + Phospholipids = Lysophospholipids + Triacylglycerols
Mass and charge balanced.
Compounds:
- DIACYLGLYCEROL (MNXM1108365; seedM:cpd26855), C5H6O5*2, charge 0, SMILES [*]C(=O)OCC(CO)OC([*])=O
- Phospholipids (MNXM1586; seedM:cpd27865), C5H5O8P*3, charge -1, SMILES [*]OP(=O)([O-])OCC(COC([*])=O)OC([*])=O
- Lysophospholipids (MNXM531500; seedM:cpd27430), C4H6O7P*2, charge -1, SMILES [*]OP(=O)([O-])OCC(O)COC([*])=O
- Triacylglycerols (MNXM722171; seedM:cpd28278), C6H5O6*3, charge 0, SMILES [*]C(=O)OCC(COC([*])=O)OC([*])=O
EC numbers: 2.3.1.158 (phospholipid:diacylglycerol acyltransferase)

The same reaction in each source database:
- ModelSEED rxn17462 (PDAT; 2.3.1.158-RXN.c; phospholipid:1,2-diacyl-sn-glycerol O-acyltransferase; phospholipid:diacylglycerol acyltransferase): DIACYLGLYCEROL + Phospholipids = Lysophospholipids + Triacylglycerols
